Reaction: Fe3+ + Heme + 5-Fluorotryptophan + Tryptophan 2,3-dioxygenase <-> Enzyme-ferric Fe(III) heme-Fluorotryptophan complex (SABIO-RK)